Pathway figure: Alteration of DNA damage response in the pathogenesis of SCA3
Paper: Oxidative Stress in Spinocerebellar Ataxia Type 3 and Its Attenuation by Herbal Remedies in Traditional Chinese Medicine: A Systematic Review. Nur Shahirah Mohd Hisam, et al. Antioxidants (Basel). 2024 Mar;13(3). PMC10968558, F3
Automatic matches of the figure's words to Homo sapiens gene names (unchecked): ATM, ATR, MDC1, PNKP, CHEK1, TP53, BAX, PMAIP1

Caption: Alteration of DNA damage response in the pathogenesis of SCA3. (A) In normal conditions, the ATXN3 protein stabilizes MDC1 to initiate remodeling of damaged chromatin and promote the recruitment of PNKP, CHEK1, and TP53 to induce cell-cycle arrest, ensuring DNA repair and cell survival. (B) In SCA3, the mATXN3 protein inhibits PNKP and activates TP53-mediated neuronal death, causing mitochondrial pathway of apoptosis
